Ligand: XY-06-007
Type: synthetic organic

Targets:
1. bromodomain containing 4 [BRD4] (inhibitor, inhibition; pIC50 6.6; human; PMID 34700270)
2. polo like kinase 1 [PLK1] (inhibitor, inhibition; pIC50 6.0; human; PMID 34700270)